heronamide C, heronamide A, heronamide B biosynthetic gene cluster from Streptomyces sp. CMB-0406 CBM-0406 (MIBiG BGC0002101)

Organism: Streptomyces sp. CMB-0406 CBM-0406 (NCBI taxon 1826667)
Biosynthetic class: PKS, Type I
Locus: LT548273.1
Annotation: completeness complete, quality questionable.

Compounds
- heronamide C: C29H39NO3, 449.2900 Da; SMILES CCC/C=C/C=C/C[C@@H]1C/C=C/C=C(/C=C/C=C\[C@@H]([C@@H](/C=C(/C=C/C=C/C(=O)N1)\C)O)O)\C; bioactivity: antifungal, cytotoxic; structure evidence: NMR; database ids npatlas:NPA002588
- heronamide A: SMILES CCC/C=C/C=C/C[C@@H]1C[C@@H]([C@@H]2N1C(=O)[C@@H]/3[C@H]2/C(=C/[C@H]4C=C[C@H]([C@H]([C@@H]4/C(=C/C=C3)/C)O)O)/C)O; database ids npatlas:NPA002271
- heronamide B: SMILES CCC/C=C/C=C/C[C@@H]1C[C@@H]2/C=C/C(C)=C/[C@@H]3C=C[C@H](O)[C@H](O)[C@H]3/C(C)=C/C=C/[C@H]2C(=O)N1; database ids npatlas:NPA032812

Assembly line
Module 1 on hrnA1 (PKS modular): ketosynthase - acyltransferase - ACP
Module 2 on hrnA1 (PKS modular): ketosynthase - acyltransferase - dehydratase - ketoreductase - ACP
Module 3 on hrnA1 (PKS modular): ketosynthase - acyltransferase - dehydratase - ketoreductase - ACP
Module 4 on hrnA1 (PKS modular): ketosynthase - acyltransferase - dehydratase - ketoreductase - ACP
Module 5 on hrnA2 (PKS modular): ketosynthase - acyltransferase - dehydratase
Module 6 on hrnB (PKS modular): ketosynthase - acyltransferase - dehydratase - ketoreductase - ACP - ACP
Module 7 on hrnB (PKS modular): ketosynthase - acyltransferase - dehydratase - ketoreductase - ACP
Module 8 on hrnD (PKS modular): ketosynthase - acyltransferase - dehydratase - ketoreductase - ACP
Module 9 on hrnD (PKS modular): ketosynthase - acyltransferase - dehydratase - ketoreductase - ACP
Module 10 on hrnE (PKS modular): ketosynthase - acyltransferase - dehydratase - ketoreductase - ACP
Module 11 on hrnF (PKS modular): ketosynthase - acyltransferase - dehydratase - ketoreductase - ACP
Module 12 on hrnF (PKS modular): ketosynthase - acyltransferase - dehydratase - ketoreductase - ACP
Module 13 on hrnG (PKS modular): ketosynthase - acyltransferase - dehydratase - ketoreductase - thioesterase - ACP

Genes, in cluster order
- hrnH (SAI82894.1): HrnH; LuxR-type transcriptional regulator; Pfam00196. predicted role: regulatory
- hrnA1 (SAI82895.1): HrnA1; Starter unit polyketide synthase type I; modules loading, 1-3. predicted role: biosynthetic; domain order PKS_KS(Hybrid-KS) - PKS_AT - PKS_PP - PKS_KS(Modular-KS) - PKS_AT - PKS_DH - PKS_KR - PKS_PP - PKS_KS(Modular-KS) - PKS_AT - PKS_DH - PKS_KR - PKS_PP - PKS_KS(Modular-KS) - PKS_AT - PKS_DH - PKS_KR - PKS_PP - PKS_Docking_Cterm
- hrnA2 (SAI82896.1): HrnA2; Starter unit polyketide synthase type I; module 4 (partial). predicted role: biosynthetic; domain order PKS_Docking_Nterm - PKS_KS(Modular-KS) - PKS_AT - PKS_DH
- hrnI (SAI82897.1): HrnI; Glycine oxidase/FAD-dependent oxidoreductase; Pfam01266. predicted role: biosynthetic, additional; domains DAO
- hrnC (SAI82898.1): HrnC; Starter unit polyketide synthase type I; module 4 (partial). predicted role: biosynthetic, additional; domain order PKS_KR - PKS_PP
- hrnU (SAI82899.1): HrnU; putative NRPS accessory protein; Pfam10862
- hrnB (SAI82900.1): HrnB; Macrolactam polyketide synthase type I; modules loading, 1-2. predicted role: biosynthetic; domain order PKS_PP - PKS_KS(Modular-KS) - PKS_AT - PKS_DH - PKS_KR - PKS_PP - PKS_KS(Modular-KS) - PKS_AT - PKS_DH - PKS_KR - ACP
- hrnJ (SAI82901.1): HrnJ; Putative AMP-dependent acyl-CoA synthetase/ligase; AMP-binding enzyme; Pfam00501. predicted role: biosynthetic, additional; domain order AMP-binding
- hrnK (SAI82902.1): HrnK; Acyltransferase. predicted role: biosynthetic, additional; domain order PKS_AT
- hrnS (SAI82903.1): HrnS; Peptidyl carrier protein; phosphopantetheine attachment site; Pfam00550. predicted role: biosynthetic, additional; domain order PP-binding
- hrnL (SAI82904.1): HrnL; NRPS adenylation domain; AMP-binding enzyme; Long-chain fatty acid CoA ligase; Pfam00501. predicted role: biosynthetic, additional; domain order AMP-binding
- hrnM (SAI82905.1): HrnM; TetR-type transcriptional regulator; Pfam00440. predicted role: regulatory
- hrnN (SAI82906.1): HrnN; Major facilitator; MFS_1 family; Pfam07690. predicted role: transport
- hrnO (SAI82907.1): HrnO; P450 monooxygenase; Cytochrome P450; Pfam00067. predicted role: biosynthetic, additional; domains p450
- hrnD (SAI82908.1): HrnD; Macrolactam polyketidesynthase type I; modules 3-4. predicted role: biosynthetic; domain order PKS_KS(Modular-KS) - PKS_AT - PKS_DH - PKS_KR - PKS_PP - PKS_KS(Modular-KS) - PKS_AT - PKS_DH - PKS_KR - PKS_PP - PKS_Docking_Cterm
- hrnP (SAI82909.1): HrnP; Putative L-amino acid amidase/ proline iminopeptidase; alpha/beta hydrolase fold; Pfam00561. predicted role: biosynthetic, additional; domains PF00561, Abhydrolase_6
- hrnG (SAI82910.1): HrnG; Macrolactam polyketide synthase type I; module 8. predicted role: biosynthetic; domain order PKS_KS(Modular-KS) - PKS_AT - PKS_DH - PKS_KR - PKS_PP - Thioesterase
- hrnF (SAI82911.1): HrnF; Macrolactam polyketide synthase type I; modules 6-7. predicted role: biosynthetic; domain order PKS_Docking_Nterm - PKS_KS(Modular-KS) - PKS_AT - PKS_DH - PKS_KR - PKS_PP - PKS_KS(Modular-KS) - PKS_AT - PKS_DH - PKS_KR - ACP - PKS_Docking_Cterm
- hrnE (SAI82912.1): HrnE; Macrolactam polyketide synthase type I; module 5. predicted role: biosynthetic; domain order PKS_Docking_Nterm - PKS_KS(Modular-KS) - PKS_AT - PKS_DH - PKS_KR - PKS_PP - PKS_Docking_Cterm
- hrnT (SAI82913.1): HrnT; SimX-like protein; Acyl-CoA carboxylase epsilon subunit; Pfam13822
- hrnQ (SAI82914.1): HrnQ; Thioesterase type II; Pfam00975. predicted role: biosynthetic, additional; domain order Thioesterase

References: PMID 27091090, PMID 24670227